C1y-C5x:*-*:C1x+C1x+O1a-C1x+C1x+O5x
KEGG reaction class RC00144 (atom-type changes at the reaction centre, the different atoms and the matched atoms)

Substrate-product pairs:
3-Oxo-Delta5-steroid / 3beta-Hydroxy-Delta5-steroid
Androstan-3alpha,17beta-diol / Dihydrotestosterone
7,9,12-Octaketide intermediate 1 / 7,9,12-Octaketide intermediate 2
Androsterone / 5alpha-Androstane-3,17-dione
Tropinone / Pseudotropine
Cyclohexane-1,3-dione / 3-Hydroxycyclohexanone
Dihydrocortisol / Urocortisol
3-Oxosteroid / 3alpha-Hydroxysteroid
Zymosterol / Zymosterone
11beta,21-Dihydroxy-5beta-pregnane-3,20-dione / Tetrahydrocorticosterone
17alpha,21-Dihydroxy-5beta-pregnane-3,11,20-trione / Tetrahydrocortisone
3-Oxosteroid / 3beta-Hydroxysteroid
3-Oxo-5beta-cholanate / Isolithocholate
5alpha-Pregnane-3,20-dione / Isopregnanolone
Cyclopentanone / Cyclopentanol
Phaseic acid / Dihydrophaseic acid
Delta7-Avenasterol / Avenastenone
7,9,12-Decaketide intermediate 1 / 7,9,12-Decaketide intermediate 2
5alpha-Pregnan-20alpha-ol-3-one / 5alpha-Pregnane-3alpha,20alpha-diol
21-Hydroxy-5beta-pregnane-3,11,20-trione / 3alpha,21-Dihydroxy-5beta-pregnane-11,20-dione
5beta-Androstane-3,17-dione / Etiocholanolone
7alpha,12alpha-Dihydroxy-5beta-cholestan-3-one / 3alpha,7alpha,12alpha-Trihydroxy-5beta-cholestane
11beta,21-Dihydroxy-3,20-oxo-5beta-pregnan-18-al / 3alpha,11beta,21-Trihydroxy-20-oxo-5beta-pregnan-18-al
5alpha-Pregnane-3,20-dione / Allopregnanolone
Episterol / Episterone
3-Oxo-5beta-cholanate / Lithocholic acid
Dehydroepiandrosterone / 5-Androstene-3,17-dione
5beta-Pregnane-3,20-dione / 3beta-Hydroxy-5beta-pregnane-20-one
22alpha-Hydroxy-5alpha-campestan-3-one / 3-epi-6-Deoxocathasterone
6-Deoxoteasterone / 3-Dehydro-6-deoxoteasterone
ent-Cassa-12,15-dien-2beta-ol / ent-Cassa-12,15-dien-2-one
7alpha-Hydroxy-5beta-cholestan-3-one / 3alpha,7alpha-Dihydroxy-5beta-cholestane
5beta-Pregnane-3,20-dione / Pregnanolone
22alpha-Hydroxy-5alpha-campestan-3-one / 6-Deoxocathasterone
5alpha-Pregnan-17alpha-ol-3,20-dione / 5alpha-Pregnane-3alpha,17alpha-diol-20-one
Cyclohexanone / Cyclohexanol
7,9,12-Decaketide intermediate 4 / 7,9,12-Decaketide intermediate 5
Allotetrahydrodeoxycorticosterone / 5alpha-Dihydrodeoxycorticosterone
3-Dehydro-6-deoxoteasterone / 6-Deoxotyphasterol
Tropine / Tropinone
2,22,25-Trideoxyecdysone / 14alpha-Hydroxy-5beta-cholest-7-ene-3,6-dione
4-Oxocyclohexanecarboxylate / trans-4-Hydroxycyclohexanecarboxylate
16alpha-Hydroxysteroid / 16-Oxosteroid
3-Dehydroteasterone / Typhasterol
Dihydrotestosterone / 5alpha-Androstan-3beta,17beta-diol
Teasterone / 3-Dehydroteasterone
5alpha-Androstane-3,17-dione / Epiandrosterone
5alpha-Campestan-3-one / Campestanol
Hydroxyproline / 4-Oxoproline

Reactions:
3beta-Hydroxy-Delta5-steroid + NAD+ <=> 3-Oxo-Delta5-steroid + NADH + H+ (R03176)
Androstan-3alpha,17beta-diol + NAD+ <=> Dihydrotestosterone + NADH + H+ (R04330)
7,9,12-Octaketide intermediate 1 + NADPH + H+ <=> 7,9,12-Octaketide intermediate 2 + NADP+ (R09262)
Androsterone + NAD+ <=> 5alpha-Androstane-3,17-dione + NADH + H+ (R02476)
Tropinone + NADPH + H+ <=> Pseudotropine + NADP+ (R06734)
3-Hydroxycyclohexanone + Acceptor <=> Cyclohexane-1,3-dione + Reduced acceptor (R03212)
Urocortisol + NADP+ <=> Dihydrocortisol + NADPH + H+ (R04833)
Urocortisol + NAD+ <=> Dihydrocortisol + NADH + H+ (R04832)
3alpha-Hydroxysteroid + NAD+ <=> 3-Oxosteroid + NADH + H+ (R10422)
Zymosterone + NADPH + H+ <=> Zymosterol + NADP+ (R12405)
Tetrahydrocorticosterone + NADP+ <=> 11beta,21-Dihydroxy-5beta-pregnane-3,20-dione + NADPH + H+ (R04838)
Tetrahydrocortisone + NAD+ <=> 17alpha,21-Dihydroxy-5beta-pregnane-3,11,20-trione + NADH + H+ (R04829)
3beta-Hydroxysteroid + NADP+ <=> 3-Oxosteroid + NADPH + H+ (R12402)
Androstan-3alpha,17beta-diol + NADP+ <=> Dihydrotestosterone + NADPH + H+ (R08963)
Isolithocholate + NADP+ <=> 3-Oxo-5beta-cholanate + NADPH + H+ (R11146)
Isopregnanolone + NADP+ <=> 5alpha-Pregnane-3,20-dione + NADPH + H+ (R07138)
Cyclopentanol + NAD+ <=> Cyclopentanone + NADH + H+ (R02553)
Phaseic acid <=> Dihydrophaseic acid (R07577)
Avenastenone + NADPH + H+ <=> Delta7-Avenasterol + NADP+ (R12401)
7,9,12-Decaketide intermediate 1 + NADPH + H+ <=> 7,9,12-Decaketide intermediate 2 + NADP+ (R09263)
5alpha-Pregnan-20alpha-ol-3-one + NADPH + H+ <=> 5alpha-Pregnane-3alpha,20alpha-diol + NADP+ (R08960)
3alpha,21-Dihydroxy-5beta-pregnane-11,20-dione + NAD+ <=> 21-Hydroxy-5beta-pregnane-3,11,20-trione + NADH + H+ (R04842)
Tetrahydrocorticosterone + NAD+ <=> 11beta,21-Dihydroxy-5beta-pregnane-3,20-dione + NADH + H+ (R04837)
Etiocholanolone + NADP+ <=> 5beta-Androstane-3,17-dione + NADPH + H+ (R04310)
3alpha,7alpha,12alpha-Trihydroxy-5beta-cholestane + NAD+ <=> 7alpha,12alpha-Dihydroxy-5beta-cholestan-3-one + NADH + H+ (R04824)
3alpha,11beta,21-Trihydroxy-20-oxo-5beta-pregnan-18-al + NADP+ <=> 11beta,21-Dihydroxy-3,20-oxo-5beta-pregnan-18-al + NADPH + H+ (R04836)
3alpha,21-Dihydroxy-5beta-pregnane-11,20-dione + NADP+ <=> 21-Hydroxy-5beta-pregnane-3,11,20-trione + NADPH + H+ (R04843)
5alpha-Pregnane-3,20-dione + NADPH + H+ <=> Allopregnanolone + NADP+ (R08957)
Tetrahydrocortisone + NADP+ <=> 17alpha,21-Dihydroxy-5beta-pregnane-3,11,20-trione + NADPH + H+ (R04830)
Episterone + NADPH + H+ <=> Episterol + NADP+ (R12400)
Lithocholic acid + NADP+ <=> 3-Oxo-5beta-cholanate + NADPH + H+ (R11145)
3alpha,11beta,21-Trihydroxy-20-oxo-5beta-pregnan-18-al + NAD+ <=> 11beta,21-Dihydroxy-3,20-oxo-5beta-pregnan-18-al + NADH + H+ (R04835)
Dehydroepiandrosterone + NAD+ <=> 5-Androstene-3,17-dione + NADH + H+ (R09957)
3beta-Hydroxy-5beta-pregnane-20-one + NADP+ <=> 5beta-Pregnane-3,20-dione + NADPH + H+ (R06166)
22alpha-Hydroxy-5alpha-campestan-3-one <=> 3-epi-6-Deoxocathasterone (R07788)
6-Deoxoteasterone + [Reduced NADPH---hemoprotein reductase] + Oxygen <=> 3-Dehydro-6-deoxoteasterone + [Oxidized NADPH---hemoprotein reductase] + 2 H2O (R12965)
ent-Cassa-12,15-dien-2beta-ol + [Reduced NADPH---hemoprotein reductase] + Oxygen <=> ent-Cassa-12,15-dien-2-one + [Oxidized NADPH---hemoprotein reductase] + 2 H2O (R11983)
Etiocholanolone + NAD+ <=> 5beta-Androstane-3,17-dione + NADH + H+ (R04309)
3alpha,7alpha-Dihydroxy-5beta-cholestane + NADP+ <=> 7alpha-Hydroxy-5beta-cholestan-3-one + NADPH + H+ (R04819)
Pregnanolone + NADP+ <=> 5beta-Pregnane-3,20-dione + NADPH + H+ (R04846)
22alpha-Hydroxy-5alpha-campestan-3-one <=> 6-Deoxocathasterone (R07472)
5alpha-Pregnan-17alpha-ol-3,20-dione + NADPH + H+ <=> 5alpha-Pregnane-3alpha,17alpha-diol-20-one + NADP+ (R13217)
Cyclohexanone + NADH + H+ <=> Cyclohexanol + NAD+ (R02229)
7,9,12-Decaketide intermediate 4 + NADPH + H+ <=> 7,9,12-Decaketide intermediate 5 + NADP+ (R09264)
3alpha-Hydroxysteroid + NADP+ <=> 3-Oxosteroid + NADPH + H+ (R10423)
3alpha,7alpha-Dihydroxy-5beta-cholestane + NAD+ <=> 7alpha-Hydroxy-5beta-cholestan-3-one + NADH + H+ (R04818)
5alpha-Dihydrodeoxycorticosterone + NADPH + H+ <=> Allotetrahydrodeoxycorticosterone + NADP+ (R08955)
Lithocholic acid + NAD+ <=> 3-Oxo-5beta-cholanate + NADH + H+ (R04139)
3-Dehydro-6-deoxoteasterone <=> 6-Deoxotyphasterol (R07473)
Pregnanolone + NAD+ <=> 5beta-Pregnane-3,20-dione + NADH + H+ (R04845)
6-Deoxoteasterone <=> 3-Dehydro-6-deoxoteasterone (R07449)
Tropine + NADP+ <=> Tropinone + NADPH + H+ (R02832)
14alpha-Hydroxy-5beta-cholest-7-ene-3,6-dione <=> 2,22,25-Trideoxyecdysone (R08137)
trans-4-Hydroxycyclohexanecarboxylate + NAD+ <=> 4-Oxocyclohexanecarboxylate + NADH + H+ (R04307)
16alpha-Hydroxysteroid + NADP+ <=> 16-Oxosteroid + NADPH + H+ (R03227)
16alpha-Hydroxysteroid + NAD+ <=> 16-Oxosteroid + NADH + H+ (R03226)
Androsterone + NADP+ <=> 5alpha-Androstane-3,17-dione + NADPH + H+ (R02477)
3-Dehydroteasterone <=> Typhasterol (R07469)
5alpha-Androstan-3beta,17beta-diol + NADP+ <=> Dihydrotestosterone + NADPH + H+ (R04344)
5alpha-Pregnan-17alpha-ol-3,20-dione + NADH + H+ <=> 5alpha-Pregnane-3alpha,17alpha-diol-20-one + NAD+ (R13216)
3alpha,7alpha,12alpha-Trihydroxy-5beta-cholestane + NADP+ <=> 7alpha,12alpha-Dihydroxy-5beta-cholestan-3-one + NADPH + H+ (R04825)
Teasterone <=> 3-Dehydroteasterone (R07444)
Epiandrosterone + NAD+ <=> 5alpha-Androstane-3,17-dione + NADH + H+ (R09956)
Isolithocholate + NAD+ <=> 3-Oxo-5beta-cholanate + NADH + H+ (R11144)
5alpha-Campestan-3-one <=> Campestanol (R07466)
Hydroxyproline + NADP+ <=> 4-Oxoproline + NADPH + H+ (R03292)
Hydroxyproline + NAD+ <=> 4-Oxoproline + NADH + H+ (R03290)

Pathways:
Steroid biosynthesis (rn00100)
Primary bile acid biosynthesis (rn00120)
Steroid hormone biosynthesis (rn00140)
Benzoate degradation (rn00362)
Brassinosteroid biosynthesis (rn00905)
Carotenoid biosynthesis (rn00906)
Caprolactam degradation (rn00930)
Tropane, piperidine and pyridine alkaloid biosynthesis (rn00960)
Insect hormone biosynthesis (rn00981)
Steroid degradation (rn00984)
Biosynthesis of type II polyketide backbone (rn01056)
Metabolic pathways (rn01100)
Biosynthesis of secondary metabolites (rn01110)
Microbial metabolism in diverse environments (rn01120)
Degradation of aromatic compounds (rn01220)

Orthologs:
3alpha-hydroxysteroid 3-dehydrogenase / chlordecone reductase [EC:1.1.1.50 1.1.1.357 1.1.1.225] (K00037)
11-cis-retinol dehydrogenase / 3alpha-hydroxysteroid dehydrogenase [EC:1.1.1.315 1.1.1.-] (K00061)
3alpha-hydroxysteroid 3-dehydrogenase [EC:1.1.1.213 1.1.1.357] (K00089)
aldo-keto reductase family 1 member C3 [EC:1.1.1.51 1.1.1.188 1.1.1.213 1.1.1.357] (K04119)
3(or 17)beta-hydroxysteroid dehydrogenase [EC:1.1.1.51] (K05296)
tropinone reductase II [EC:1.1.1.236] (K05354)
tropinone reductase I [EC:1.1.1.206] (K08081)
3beta,22alpha-dihydroxysteroid 3-dehydrogenase [EC:1.14.19.79] (K09588)
steroid 3-oxidase [EC:1.14.-.-] (K09589)
3-keto steroid reductase [EC:1.1.1.270] (K09827)
retinol dehydrogenase / 3alpha-hydroxysteroid dehydrogenase [EC:1.1.1.-] (K11149)
ketoreductase [EC:1.1.1.-] (K12420)
17beta-estradiol 17-dehydrogenase / all-trans-retinol dehydrogenase (NAD+) / 3alpha(17beta)-hydroxysteroid dehydrogenase (NAD+) [EC:1.1.1.62 1.1.1.105 1.1.1.239] (K13369)
17beta-estradiol 17-dehydrogenase / 3beta-hydroxysteroid 3-dehydrogenase [EC:1.1.1.62 1.1.1.270] (K13373)
cyclopentanol dehydrogenase [EC:1.1.1.163] (K17754)
cyclohexanol dehydrogenase [EC:1.1.1.245] (K19960)
trans-4-hydroxycyclohexanecarboxylate dehydrogenase [EC:1.1.1.226] (K27673)
